Mirogabalin
KEGG drug group DG02947

[Members]
- D11203  Mirogabalin (USAN/INN)
- D10790  Mirogabalin besylate (USAN); Mirogabalin besilate (JAN)  <JP>

[Comment]
- ATC code: N02BF03
